(19E)-geissoschizine oxidase
Rhea reaction RHEA:58520

Enzyme classification: EC 1.14.19.80, (19E)-geissoschizine oxidase
Equation: (19E)-geissoschizine + reduced [NADPH--hemoprotein reductase] + O2 = akuammicine + formate + oxidized [NADPH--hemoprotein reductase] + H2O + H(+)
Participants:
- (19E)-geissoschizine: CHEBI:17037; formula C21H24N2O3, charge 0; SMILES C/C=C1/CN2CCc3c([nH]c4ccccc34)[C@@H]2C[C@@H]1/C(=C/O)C(=O)OC
- reduced [NADPH--hemoprotein reductase]: GENERIC:11964; reactive part FMNH2 (CHEBI:57618)
- O2 [dioxygen]: CHEBI:15379; formula O2, charge 0; SMILES O=O
- akuammicine [akuammicine(1+)]: CHEBI:142754; formula C20H23N2O2, charge 1; SMILES C/C=C1/C[NH+]2CC[C@]34C(=C(C(=O)OC)[C@H]1C[C@H]23)Nc1ccccc14
- formate: CHEBI:15740; formula CHO2, charge -1; SMILES O=C[O-]
- oxidized [NADPH--hemoprotein reductase]: GENERIC:11965; reactive part FMN (CHEBI:58210)
- H2O [water]: CHEBI:15377; formula H2O, charge 0; SMILES O
- H(+) [hydron]: CHEBI:15378; formula H, charge 1; SMILES [H+]
Reaction SMILES (left to right): [H][C@@]12C[C@H](/C(=C/O)C(=O)OC)/C(=C\C)CN1CCC1=C2NC2=CC=CC=C21.CC1=C(C)C=C2C(=C1)NC1=C(NC(=O)NC1=O)N2C[C@H](O)[C@H](O)[C@H](O)COP(=O)([O-])[O-].O=O>>[H][C@@]12C[C@@H]3[NH+](CC[C@@]34C3=CC=CC=C3N/C4=C/1C(=O)OC)C/C2=C/C.[H]C(=O)[O-].CC1=C(C)C=C2C(=C1)/N=C1/C(=O)[N-]C(=O)N=C1N2C[C@H](O)[C@H](O)[C@H](O)COP(=O)([O-])[O-].[H]O[H].[H+]
Status: approved, chemically balanced.
Cross-references: MetaCyc RXN-24464; KEGG R13381
Comment: Multi-step reaction: RHEA:58516, RHEA:79587, RHEA:79591, RHEA:79595

Enzymes curated in Swiss-Prot (5 proteins, 4 organisms):
- Alstonia scholaris (Dogbane) (Echites scholaris): RHS, Rhazimal synthase (A0A9E7S4M3; physiological direction left-to-right; experimental; PMID:36349266); GO, Geissoschizine oxidase (A0A9E7S4M4; physiological direction left-to-right; experimental; PMID:36349266)
- Catharanthus roseus (Madagascar periwinkle) (Vinca rosea): GO, Geissoschizine oxidase (I1TEM0; physiological direction left-to-right; experimental; PMID:28827772, PMID:29511102)
- Strychnos nux-vomica (Poison nut) (Strychnine tree): GO, Geissoschizine oxidase (P0DO79; physiological direction left-to-right; experimental; PMID:35794473)
- Strychnos sp: GO, Geissoschizine oxidase (P0DO88; physiological direction left-to-right; experimental; PMID:35794473)

Literature: PMID:37626942, PMID:28827772, PMID:29511102
